MetaCyc pathway: divinyl ether biosynthesis II

2 reactions in ModelSEED biochemistry, ordered through shared intermediates.

1. rxn02590 | Linoleate:oxygen 13-oxidoreductase | O2 + Linoleate => 13(S)-HPODE | EC 1.13.11.12, 1.13.11.33
2. rxn24964 | RXN-8504.c | 13(S)-HPODE => H2O + (9Z,11E,1'E)-12-(1'-hexenyloxy)-9,11-dodecadienoic acid | EC 4.2.1.M18

Classes: Divinyl Ether Biosynthesis; Fatty Acid Derivative Biosynthesis; Secondary Metabolite Biosynthesis

Contained in: superpathway of lipoxygenase